CCND2: innate immunity interactions
Curated in InnateDB. Organism: Homo sapiens.

- CCND2 interacts with STAT5A (physical association; CCND2 dna). chromatin immunoprecipitation assays, T cell, PMID 15735688